Cysltr1, cysteinyl leukotriene receptor 1 (Mus musculus)
========================================================

Lipid-related gene in the LIPID MAPS Proteome Database (LMP000875). Gene ID 58861. UniProt Q99JA4.

Synonyms: BB147369; CysLT1R; Cyslt1
Alternate names: cysteinyl leukotriene receptor 1; LTD4 receptor; cysteinyl leukotriene D4 receptor; cysteinyl leukotriene 1 receptor short isoform
Map Location: X X D
Function: Receptor for cysteinyl leukotrienes mediating constriction of the microvascular smooth muscle during an inflammatory response. This response is mediated via a G-protein that activates a phosphatidylinositol-calcium second messenger system. The rank order of affinities for the leukotrienes is LTD4 >> LTE4 = LTC4 >> LTB4.
Similarity: Belongs to the G-protein coupled receptor 1 family. {ECO:0000255 PROSITE-ProRule:PRU00521}.
Subcellular Location: Cell membrane; Multi-pass membrane protein.
Tissue Specificity: Widely expressed, with higher expression in the lung and skin, intermediate levels in the heart, kidney and stomach and lower levels in several other tissues. Isoform 1 is the most abundant form in all tested tissues.
KEGG pathways: Calcium signaling pathway
GO function: leukotriene receptor activity (IDA)
GO process: calcium ion transport (IDA); cell surface receptor signaling pathway (IDA); chemotaxis (IDA); inflammatory response (IEA); positive regulation of angiogenesis (IEA); positive regulation of vasoconstriction (IEA)
GO component: integral component of plasma membrane (IDA)
Domains: Cysteinyl leukotriene receptor; Cysteinyl leukotriene receptor 1; G protein-coupled receptor, rhodopsin-like; GPCR, rhodopsin-like, 7TM